Diagram highlighting prominent pre- and post-transcriptional interactions between NFKB and the Lin28/let-7 pathways
Multi-Level Regulatory Interactions between NF-κB and the Pluripotency Factor Lin28. William T. Mills, et al. Cells. 2020 Dec;9(12):2710. PMC7767241, F1

Diagram highlighting prominent pre- and post-transcriptional interactions between NF-κB and the Lin28/let-7 pathways. Core components of the NF-κB activation pathway are impacted by let-7 miRNA levels [,,,,,,], and the Lin28/let-7 regulatory loops are governed by NF-κB-dependent gene expression [,,,,,,]. Figure created with BioRender.com.

Automatic matches of the figure's words to Homo sapiens gene names (unchecked): STAT3, RELA, RELB, IL6, LIN28B, LIN28A, MYC
